Reaction: Landomycin E = Landomycin J
Not balanced or not checked.

The same reaction in each source database:
- KEGG: Landomycin E <=> Landomycin J
- ModelSEED: Landomycin E = Landomycin J

Names: R09360

Source identifiers: KEGG R09360, ModelSEED rxn16201
MetaNetX MNXR112789
